Increase, Hepatocellular lipotoxicity leads to Increase, Endoplasmic reticulum stress
Key event relationship 3736, AOP-Wiki
Upstream event: Increase, Hepatocellular lipotoxicity
Downstream event: Increase, Endoplasmic reticulum stress

Part of:
- Increased 11β-Hydroxysteroid dehydrogenase type 1 activity leading to MASLD progression via insulin resistance-associated endoplasmic reticulum stress (AOP 626)
- Increased 11β-Hydroxysteroid dehydrogenase type 1 activity leading to MASLD progression via lipogenesis-associated endoplasmic reticulum stress (AOP 629)